MNXR103689: RE2520

Reaction: 2 Adrenochrome + NADPH = H(+) + NADP(+) + 2 Adrenochrome o-semiquinone
Mass and charge balanced.
Compounds:
- Adrenochrome (MNXM1369372; chebi:166544), C9H9NO3, charge 0, SMILES CN1CC(O)C2=CC(=O)C(=O)C=C21
- NADPH (MNXM738702; chebi:57783), C21H26N7O17P3, charge -4, SMILES NC(=O)C1=CN([C@@H]2O[C@H](COP(=O)([O-])OP(=O)([O-])OC[C@H]3O[C@@H](N4C=NC5=C4N=CN=C5N)[C@H](OP(=O)([O-])[O-])[C@@H]3O)[C@@H](O)[C@H]2O)C=CC1
- H(+) (MNXM1; mnx:PROTON), H, charge 1, SMILES [H+]
- NADP(+) (MNXM5; chebi:58349), C21H25N7O17P3, charge -3, SMILES NC(=O)C1=CC=C[N+]([C@@H]2O[C@H](COP(=O)([O-])OP(=O)([O-])OC[C@H]3O[C@@H](N4C=NC5=C4N=CN=C5N)[C@H](OP(=O)([O-])[O-])[C@@H]3O)[C@@H](O)[C@H]2O)=C1
- Adrenochrome o-semiquinone (MNXM735504; biggM:CE5541), C9H9NO3, charge -1, SMILES CN1CC(O)C2=CC([O])=C([O-])C=C21

The same reaction in each source database:
- BiGG RE2520C (RE2520): H+ + Nicotinamide adenine dinucleotide phosphate + 2 Adrenochrome o-semiquinone = Nicotinamide adenine dinucleotide phosphate - reduced + 2 Adrenochrome
- VMH RE2520C: Nicotinamide adenine dinucleotide phosphate - reduced + 2 adrenochrome => h + Nicotinamide adenine dinucleotide phosphate + 2 adrenochrome o-semiquinone
